cyhalofop-butyl
Danio rerio, Comparative Toxicogenomics Database, MeSH C501583

Cyhalofop-butyl results in decreased expression of mRNA:
- has2, myh6, myh7, myl7, nkx2-5, tbx5a (PMID 39929341)

Cyhalofop-butyl results in increased activity of protein:
- cat (PMID 39929341)

Cyhalofop-butyl results in increased expression of mRNA:
- nppa (PMID 39929341)

Effects on cell and tissue processes:
- cyhalofop-butyl results in increased apoptotic process, in Embryo, Nonmammalian, Heart (PMID 39929341)
- cyhalofop-butyl results in decreased blood circulation, in Embryo, Nonmammalian, Heart (PMID 39929341)
- [cyhalofop-butyl results in decreased heart contraction] which results in decreased blood circulation, in Embryo, Nonmammalian, Heart (PMID 39929341)
- [cyhalofop-butyl affects embryo development] which affects bone development, in Embryo, Nonmammalian, Spine (PMID 39929341)
- cyhalofop-butyl results in decreased cardiac muscle cell proliferation, in Embryo, Nonmammalian, Myocytes, Cardiac (PMID 39929341)
- cyhalofop-butyl results in increased catalase activity, in Embryo, Nonmammalian (PMID 39929341)
- [cyhalofop-butyl results in increased catalase activity] which results in increased activity of CAT protein, in Embryo, Nonmammalian (PMID 39929341)
- [cyhalofop-butyl results in increased detection of oxidative stress] which results in increased catalase activity, in Embryo, Nonmammalian (PMID 39929341)
- [[cyhalofop-butyl results in increased detection of oxidative stress] which results in increased catalase activity] which results in increased activity of CAT protein, in Embryo, Nonmammalian (PMID 39929341)
- cyhalofop-butyl affects cholesterol metabolic process, in Embryo, Nonmammalian, Heart (PMID 39929341)
- [cyhalofop-butyl affects cholesterol metabolic process] which results in increased abundance of Cholesterol, in Embryo, Nonmammalian, Heart (PMID 39929341)
- cyhalofop-butyl results in increased detection of oxidative stress, in Embryo, Nonmammalian (PMID 39929341)
- [cyhalofop-butyl results in increased detection of oxidative stress] which results in decreased abundance of Glutathione, in Embryo, Nonmammalian (PMID 39929341)
- [cyhalofop-butyl results in increased detection of oxidative stress] which results in increased abundance of Malondialdehyde, in Embryo, Nonmammalian (PMID 39929341)
- [cyhalofop-butyl results in increased detection of oxidative stress] which results in increased abundance of Reactive Oxygen Species, in Embryo, Nonmammalian, Heart (PMID 39929341)
- [cyhalofop-butyl results in increased detection of oxidative stress] which results in increased superoxide dismutase activity, in Embryo, Nonmammalian (PMID 39929341)
- cyhalofop-butyl affects embryo development, in Embryo, Nonmammalian (PMID 39929341)
- [cyhalofop-butyl affects embryo development] which affects heart development, in Embryo, Nonmammalian, Heart (PMID 39929341)
- [cyhalofop-butyl affects embryo development] which affects larval locomotory behavior, in Embryo, Nonmammalian (PMID 39929341)
- [cyhalofop-butyl affects embryo development] which results in decreased hatching, in Embryo, Nonmammalian (PMID 39929341)
- cyhalofop-butyl results in decreased heart contraction, in Embryo, Nonmammalian, Heart (PMID 39929341)
- cyhalofop-butyl results in increased lipid droplet formation, in Embryo, Nonmammalian, Heart (PMID 39929341)
- cyhalofop-butyl results in increased superoxide dismutase activity, in Embryo, Nonmammalian (PMID 39929341)
- cyhalofop-butyl affects triglyceride metabolic process, in Embryo, Nonmammalian, Heart (PMID 39929341)
- [cyhalofop-butyl affects triglyceride metabolic process] which results in increased abundance of Triglycerides, in Embryo, Nonmammalian, Heart (PMID 39929341)
